# tandutinib
Type: synthetic organic

Targets:
1. colony stimulating factor 1 receptor [CSF1R] (inhibitor, inhibition; pIC50 5.5; human; PMID 12124172)
2. fms related receptor tyrosine kinase 3 [FLT3] (inhibitor, inhibition; pKd 8.5; human; PMID 22037378)
3. fms related receptor tyrosine kinase 3 [FLT3] (inhibitor, inhibition; pIC50 6.7; human; PMID 12124172)
4. KIT proto-oncogene, receptor tyrosine kinase [KIT] (inhibitor, inhibition; pIC50 6.8; human; PMID 12124172)
5. platelet derived growth factor receptor beta [PDGFRB] (inhibitor, inhibition; pIC50 6.7; human; PMID 12124172)